EP300: innate immunity interactions
Curated in InnateDB. Organism: Homo sapiens.

- ATG7 interacts with EP300 (physical association). coimmunoprecipitation, epithelial cell, cervical cancer cell line, PMID 19124466; anti tag coimmunoprecipitation, epithelial cell, cervical cancer cell line, PMID 19124466; affinity chromatography technology, PMID 19124466
- Acetylation reaction involving EP300 and STAT3 (acetylation; EP300 as enzyme, STAT3 as enzyme target). acetylation reaction, PMID 15649887
- CREB1 interacts with EP300 (physical association). anti bait coimmunoprecipitation, PMID 17476304; coimmunoprecipitation, T cell, blood, PMID 11313407; affinity chromatography technology, PMID 10506141; affinity chromatography technology, PMID 11313407; affinity chromatography technology, PMID 21212407; affinity chromatography technology, PMID 22787115; affinity chromatography technology, PMID 21268077
- Complex of 3 interactors (acetylation; TP53 as enzyme target, EP300 as enzyme). acetylation reaction, PMID 15509808
- Complex of 3 interactors (physical association). affinity chromatography technology, PMID 11980644; anti bait coimmunoprecipitation, smooth muscle cell, tracheal smooth muscle, PMID 21268080; affinity chromatography technology, PMID 21268080
- Complex of 3 interactors (physical association). anti tag coimmunoprecipitation, epithelial cell, embryonic kidney cell line, PMID 12446687
- Complex of 3 interactors (physical association). anti tag coimmunoprecipitation, epithelial cell, embryonic kidney cell line, PMID 19419955
- Complex of 3 interactors (physical association). chromatin immunoprecipitation assay, smooth muscle cell, tracheal smooth muscle, PMID 21268080
- Complex of 3 interactors (physical association). coimmunoprecipitation, epithelial cell, colorectal cancer cell line, PMID 23148227
- Complex of 3 interactors (physical association; DUSP1 dna). coimmunoprecipitation, epithelial cell of lung, lung adenocarcinoma cell line, PMID 21060794
- Complex of 3 interactors (physical association; IL8 dna). chromatin immunoprecipitation assay, astrocyte, astrocytoma cell line, PMID 27913583
- Complex of 3 interactors (physical interaction). solid phase assay, PMID 15509808
- Complex of 4 interactors (physical association; EGR1 dna). anti tag coimmunoprecipitation, epithelial cell, embryonic kidney cell line, PMID 15225550
- Complex of 5 interactors (physical association). electrophoretic mobility supershift assay, kidney cell line, PMID 15664995
- Complex of 5 interactors (physical association; IFNB1 dna). electrophoretic mobility supershift assay, kidney cell line, PMID 15664995
- Complex of 7 interactors (physical association). affinity chromatography technology, monocyte, peripheral blood mononuclear cell, PMID 21220691
- Complex of 8 interactors (physical association). anti tag coimmunoprecipitation, epithelial cell, embryonic kidney cell line, PMID 21903422
- DUSP1 interacts with EP300 (physical association; DUSP1 dna). chromatin immunoprecipitation assay, epithelial cell of lung, lung adenocarcinoma cell line, PMID 21060794
- EP300 interacts with ATM (physical association; ATM dna). chromatin immunoprecipitation assays, T cell, T-lymphocyte cell line, PMID 15286281
- EP300 interacts with BAX (physical association; BAX dna). chromatin immunoprecipitation assays, T cell, T-lymphocyte cell line, PMID 15286281
- EP300 interacts with BCL2A1 (physical association; BCL2A1 dna). chromatin immunoprecipitation assays, T cell, T-lymphocyte cell line, PMID 12665576
- EP300 interacts with BCL2L1 (physical association; BCL2L1 dna). chromatin immunoprecipitation assays, T cell, T-lymphocyte cell line, PMID 15286281
- EP300 interacts with BRCA1 (physical association; BRCA1 dna). chromatin immunoprecipitation assays, T cell, T-lymphocyte cell line, PMID 15286281
- EP300 interacts with CASP1 (physical association). chromatin immunoprecipitation assays, T cell, T-lymphocyte cell line, PMID 15286281
- EP300 interacts with CASP8 (physical association; CASP8 dna). chromatin immunoprecipitation assays, T cell, T-lymphocyte cell line, PMID 15286281
- EP300 interacts with CASP9 (physical association; CASP9 dna). chromatin immunoprecipitation assays, T cell, T-lymphocyte cell line, PMID 15286281
- EP300 interacts with CCNA1 (physical association; CCNA1 dna). chromatin immunoprecipitation assays, T cell, T-lymphocyte cell line, PMID 15286281
- EP300 interacts with CCNA2 (physical association; CCNA2 dna). chromatin immunoprecipitation assays, T cell, T-lymphocyte cell line, PMID 15286281
- EP300 interacts with CCNE1 (physical association; CCNE1 dna). chromatin immunoprecipitation assays, T cell, T-lymphocyte cell line, PMID 15286281
- EP300 interacts with CD69 (physical association; CD69 dna). chromatin immunoprecipitation assays, T cell, T-lymphocyte cell line, PMID 15286281
- EP300 interacts with CDC25A (physical association; CDC25A dna). chromatin immunoprecipitation assays, T cell, T-lymphocyte cell line, PMID 15286281
- EP300 interacts with CDKN1A (physical association). chromatin immunoprecipitation assays, T cell, T-lymphocyte cell line, PMID 15286281; chromatin immunoprecipitation assay, epithelial cell, embryonic kidney cell line, PMID 21804610
- EP300 interacts with CDKN1A (physical association; CDKN1A as promoter; CDKN1A dna). chromatin immunoprecipitation assays, epithelial cell, colorectal cancer cell line, PMID 15509808; cross-linking study, PMID 15664194; affinity chromatography technology, PMID 11314031
- EP300 interacts with CDKN1A (physical association; CDKN1A dna). chromatin immunoprecipitation assays, T cell, T-lymphocyte cell line, PMID 15286281; chromatin immunoprecipitation assay, epithelial cell, embryonic kidney cell line, PMID 21804610
- EP300 interacts with CDKN1B (physical association; CDKN1B dna). chromatin immunoprecipitation assays, T cell, T-lymphocyte cell line, PMID 15286281
- EP300 interacts with CDKN1C (physical association; CDKN1C dna). chromatin immunoprecipitation assays, T cell, T-lymphocyte cell line, PMID 15286281
- EP300 interacts with CDKN2A (physical association; CDKN2A dna). chromatin immunoprecipitation assays, T cell, T-lymphocyte cell line, PMID 15286281
- EP300 interacts with CFLAR (physical association; CFLAR dna). chromatin immunoprecipitation assays, T cell, T-lymphocyte cell line, PMID 15286281
- EP300 interacts with CIITA (physical association; CIITA dna). chromatin immunoprecipitation assays, epithelial cell, cervical cancer cell line, PMID 16195385
- EP300 interacts with CREBBP (physical association; CREBBP dna). chromatin immunoprecipitation assays, T cell, T-lymphocyte cell line, PMID 15286281
- EP300 interacts with DDIT3 (physical association; DDIT3 dna). chromatin immunoprecipitation assays, T cell, T-lymphocyte cell line, PMID 15286281
- EP300 interacts with DUSP2 (physical association; DUSP2 dna). chromatin immunoprecipitation assays, T cell, T-lymphocyte cell line, PMID 15286281
- EP300 interacts with E2F1 (physical association; E2F1 dna). chromatin immunoprecipitation assays, T cell, T-lymphocyte cell line, PMID 15286281
- EP300 interacts with E2F4 (physical association; E2F4 dna). chromatin immunoprecipitation assays, T cell, T-lymphocyte cell line, PMID 15286281
- EP300 interacts with EGR1 (physical association; EGR1 dna). chromatin immunoprecipitation assays, T cell, T-lymphocyte cell line, PMID 15286281
- EP300 interacts with EGR1 (transcriptional regulation; EGR1 dna). chromatin immunoprecipitation assay, epithelial cell, prostate cancer cell line, PMID 15225550
- EP300 interacts with FASLG (physical association; FASLG dna). chromatin immunoprecipitation assays, T cell, T-lymphocyte cell line, PMID 15286281
- EP300 interacts with FOS (physical association; FOS dna). chromatin immunoprecipitation assays, T cell, T-lymphocyte cell line, PMID 15286281
- EP300 interacts with FUT7 (physical association; FUT7 dna). chromatin immunoprecipitation assay, T cell, T-lymphocyte cell line, PMID 17075044
- EP300 interacts with GABPA (physical association). pull down, PMID 9990060; affinity chromatography technology, PMID 17304221
- EP300 interacts with IFNA1 (physical association; IFNA1 dna). chromatin immunoprecipitation assays, fibrosarcoma cell line, PMID 19349300
- EP300 interacts with IFNA14 (physical association; IFNA14 dna). chromatin immunoprecipitation assays, fibrosarcoma cell line, PMID 19349300
- EP300 interacts with IFNA2 (physical association; IFNA2 dna). chromatin immunoprecipitation assays, fibrosarcoma cell line, PMID 19349300
- EP300 interacts with IFNA7 (physical association; IFNA7 dna). chromatin immunoprecipitation assays, fibrosarcoma cell line, PMID 19349300
- EP300 interacts with IFNB1 (physical association; IFNB1 dna). chromatin immunoprecipitation assays, fibrosarcoma cell line, PMID 19349300
- EP300 interacts with IFNG (physical association; IFNG dna). chromatin immunoprecipitation assays, T cell, T-lymphocyte cell line, PMID 15286281
- EP300 interacts with IL12B (physical association). chromatin immunoprecipitation assays, T cell, T-lymphocyte cell line, PMID 15286281
- EP300 interacts with IL2 (physical association; IL2 dna). chromatin immunoprecipitation assays, T cell, T-lymphocyte cell line, PMID 15286281
- EP300 interacts with IL4 (physical association; IL4 dna). chromatin immunoprecipitation assays, T cell, T-lymphocyte cell line, PMID 15286281
- EP300 interacts with IL8 (physical association; IL8 dna). chromatin immunoprecipitation assays, T cell, T-lymphocyte cell line, PMID 15286281
- EP300 interacts with IRF1 (physical association; IRF1 dna). chromatin immunoprecipitation assays, fibrosarcoma cell line, PMID 12939262
- EP300 interacts with IRF2 (physical association). anti bait coimmunoprecipitation, monocyte, histiocytic lymphoma cell, PMID 11304541; affinity chromatography technology, PMID 11304541
- EP300 interacts with IRF3 (physical association). coimmunoprecipitation, epithelial cell, uterine adenocarcinoma cell, PMID 9660935; anti bait coimmunoprecipitation, kidney cell line, PMID 11314014; affinity chromatography technology, PMID 21903422; affinity chromatography technology, PMID 9488451; affinity chromatography technology, PMID 11314014; affinity chromatography technology, PMID 9660935
- EP300 interacts with ISG15 (physical association; ISG15 dna). electrophoretic mobility supershift assay, epithelial cell, uterine adenocarcinoma cell, PMID 10805757
- EP300 interacts with ITK (physical association; ITK dna). chromatin immunoprecipitation assays, T cell, T-lymphocyte cell line, PMID 15286281
- EP300 interacts with KCNMB1 (physical association; KCNMB1 dna). chromatin immunoprecipitation assay, smooth muscle cell, pulmonary artery smooth muscle cell, PMID 22114151
- EP300 interacts with MAPK13 (physical association; MAPK13 dna). chromatin immunoprecipitation assays, T cell, T-lymphocyte cell line, PMID 15286281
- EP300 interacts with MDM2 (physical association; MDM2 dna). chromatin immunoprecipitation assays, T cell, T-lymphocyte cell line, PMID 15286281
- EP300 interacts with MMP23B (physical association; MMP23B dna). chromatin immunoprecipitation assays, T cell, T-lymphocyte cell line, PMID 15286281
- EP300 interacts with MMP9 (physical association; MMP9 dna). chromatin immunoprecipitation assays, epithelial cell, cervical cancer cell line, PMID 18028425; chromatin immunoprecipitation assay, duct epithelial cell, cholangiocarcinoma cell line, PMID 25217963
- EP300 interacts with NPR2 (physical association; NPR2 dna). chromatin immunoprecipitation assays, T cell, T-lymphocyte cell line, PMID 15286281
- EP300 interacts with ORMDL3 (transcriptional regulation; ORMDL3 dna). chromatin immunoprecipitation assay, epithelial cell of lung, lung adenocarcinoma cell line, PMID 22546552
- EP300 interacts with PDE4A (physical association; PDE4A dna). chromatin immunoprecipitation assays, T cell, T-lymphocyte cell line, PMID 15286281
- EP300 interacts with PDE4C (physical association; PDE4C dna). chromatin immunoprecipitation assays, T cell, T-lymphocyte cell line, PMID 15286281
- EP300 interacts with PLAC8 (physical association; PLAC8 dna). chromatin immunoprecipitation assays, T cell, T-lymphocyte cell line, PMID 15286281
- EP300 interacts with PSMD10 (physical association; PSMD10 dna). chromatin immunoprecipitation assay, hepatoma cell line, PMID 25294684
- EP300 interacts with PTGS2 (physical association; PTGS2 dna). chromatin immunoprecipitation assay, epithelial cell, carcinoma cell line, PMID 16397300
- EP300 interacts with RB1 (physical association; RB1 dna). chromatin immunoprecipitation assays, T cell, T-lymphocyte cell line, PMID 15286281
- EP300 interacts with STAT1 (physical association). coimmunoprecipitation, fibrosarcoma cell line, PMID 18566411; affinity chromatography technology, PMID 11923478; affinity chromatography technology, PMID 12403783; affinity chromatography technology, PMID 10464260; affinity chromatography technology, PMID 19915063; affinity chromatography technology, PMID 18566411
- EP300 interacts with STAT2 (physical association). pull down, PMID 18678383
- EP300 interacts with STMN1 (physical association; STMN1 dna). chromatin immunoprecipitation assays, T cell, T-lymphocyte cell line, PMID 15286281
- EP300 interacts with Stat1 (physical association). anti tag coimmunoprecipitation, embryonic kidney cell line, PMID 10464260
- EP300 interacts with Stat2 (physical association). anti tag coimmunoprecipitation, embryonic kidney cell line, PMID 10464260; affinity chromatography technology, PMID 10464260
- EP300 interacts with TGFB1 (physical association; TGFB1 dna). chromatin immunoprecipitation assays, T cell, T-lymphocyte cell line, PMID 15286281
- EP300 interacts with TNF (physical association; TNF dna). chromatin immunoprecipitation assays, T cell, T-lymphocyte cell line, PMID 15286281
- EP300 interacts with TP53 (physical association). coimmunoprecipitation, PMID 16611888; affinity chromatography technology, PMID 18612383; affinity chromatography technology, PMID 15295102; affinity chromatography technology, PMID 16537920; affinity chromatography technology, PMID 15542844; affinity chromatography technology, PMID 16678111; affinity chromatography technology, PMID 17977830; affinity chromatography technology, PMID 9809062; affinity chromatography technology, PMID 19234109; anti bait coimmunoprecipitation, epithelial cell, ovary adenocarcinoma cell line, PMID 21187340; affinity chromatography technology, PMID 20234175; affinity chromatography technology, PMID 15558054; affinity chromatography technology, PMID 18243116; affinity chromatography technology, PMID 22266186; affinity chromatography technology, PMID 22013068; affinity chromatography technology, PMID 15509808; affinity chromatography technology, PMID 11359905; affinity chromatography technology, PMID 16959611; affinity chromatography technology, PMID 21471221; affinity chromatography technology, PMID 16611888; affinity chromatography technology, PMID 23728348; affinity chromatography technology, PMID 23880760; affinity chromatography technology, PMID 16928824; affinity chromatography technology, PMID 21187340; affinity chromatography technology, PMID 23402884; affinity chromatography technology, PMID 25156994
- EP300 physically associates with EP300 (physical association). chromatin immunoprecipitation assays, T cell, T-lymphocyte cell line, PMID 15286281
- EP300 physically interacts with AR (physical interaction; EP300 as Transcription factor). coimmunoprecipitation, epithelial cell, prostate cancer cell line, PMID 17011549
- EP300 physically interacts with BIRC3 (physical interaction; BIRC3 dna). chromatin immunoprecipitation assays, epithelial cell, prostate cancer cell line, PMID 15494311; cross-linking study, PMID 15494311
- EP300 physically interacts with CTNNB1 (physical interaction). coimmunoprecipitation, epithelial cell, colorectal adenocarcinoma cell line, PMID 11050151; pull down, PMID 11050151
- EP300 physically interacts with Ctnnb1 (physical interaction). gst pull down, PMID 10775268; anti tag coimmunoprecipitation, kidney cell line, PMID 10775268
- EP300 physically interacts with GAPDH (physical interaction; GAPDH dna). chromatin immunoprecipitation assays, epithelial cell, prostate cancer cell line, PMID 15494311
- EP300 physically interacts with IL8 (physical interaction; IL8 dna). chromatin immunoprecipitation assays, epithelial cell, prostate cancer cell line, PMID 15494311; cross-linking study, PMID 15494311
- EP300 physically interacts with IRF1 (physical interaction). coimmunoprecipitation, epithelial cell, melanoma cell line, PMID 15509808
- EP300 physically interacts with IRF3 (physical interaction). gst pull down, kidney cell line, PMID 11940575; anti tag coimmunoprecipitation, kidney cell line, PMID 9463386; coimmunoprecipitation, epithelial cell, cervical cancer cell line, PMID 10024886; enzymatic study, PMID 11940575; pull down, PMID 11940575
- EP300 physically interacts with IRF7 (physical interaction). gst pull down, PMID 12604599; pull down, PMID 12604599
- EP300 physically interacts with Stat3 (physical interaction). coimmunoprecipitation, epithelial cell, breast adenocarcinoma cell line, PMID 17563747
- EP300 physically interacts with TCF7L2 (physical interaction). pull down, PMID 12446687
- ERCC5 interacts with EP300 (physical association). anti bait coimmunoprecipitation, fibroblast of lung, embryonic fibroblast cell line, PMID 22954786
- FOXG1 interacts with EP300 (physical association; FOXG1 dna). chromatin immunoprecipitation assays, T cell, T-lymphocyte cell line, PMID 15286281
- HIF1A interacts with EP300 (physical association). anti tag coimmunoprecipitation, kidney cell line, PMID 17502379; anti bait coimmunoprecipitation, PMID 18268343; affinity chromatography technology, PMID 14691445; anti bait coimmunoprecipitation, PMID 19071119; affinity chromatography technology, PMID 11940656; affinity chromatography technology, PMID 11823643; affinity chromatography technology, PMID 19940151; affinity chromatography technology, PMID 21148070; affinity chromatography technology, PMID 19696166; affinity chromatography technology, PMID 15261140; affinity chromatography technology, PMID 17502379; affinity chromatography technology, PMID 20603618; affinity chromatography technology, PMID 16543236; anti bait coimmunoprecipitation, PMID 19680224; affinity chromatography technology, PMID 23880760
- IL12B interacts with EP300 (transcriptional regulation; IL12B dna). chromatin immunoprecipitation assay, macrophage, PMID 24012417
- IL6 interacts with EP300 (transcriptional regulation; IL6 dna). chromatin immunoprecipitation assay, macrophage, PMID 24012417
- KLF5 interacts with EP300 (physical association). anti tag coimmunoprecipitation, epithelial cell, embryonic kidney cell line, PMID 19419955; affinity chromatography technology, PMID 14612398; affinity chromatography technology, PMID 19419955
- NFKBIA interacts with EP300 (physical association; NFKBIA dna). chromatin immunoprecipitation assays, T cell, T-lymphocyte cell line, PMID 15286281
- NR3C2 interacts with EP300 (physical association). coimmunoprecipitation, epithelial cell, embryonic kidney cell line, PMID 25707758
- PTGS2 interacts with EP300 (physical association; PTGS2 dna). anti bait coimmunoprecipitation, epithelial cell, ovary adenocarcinoma cell line, PMID 21187340; affinity chromatography technology, PMID 16928824; affinity chromatography technology, PMID 21187340
- RARA interacts with EP300 (physical association). affinity chromatography technology, PMID 11980644; two hybrid, PMID 8616895; affinity chromatography technology, PMID 17475621
- RELA interacts with EP300 (physical association). anti bait coimmunoprecipitation, endothelial cell, umbilical vein endothelial cell line, PMID 9096323; affinity chromatography technology, PMID 11567019; affinity chromatography technology, PMID 18280497; affinity chromatography technology, PMID 12403783; affinity chromatography technology, PMID 15192014; affinity chromatography technology, PMID 9096323; affinity chromatography technology, PMID 20333651; affinity chromatography technology, PMID 20154269; affinity chromatography technology, PMID 17692505
- RUNX1 interacts with EP300 (physical association). chromatin immunoprecipitation assays, T cell, T-lymphocyte cell line, PMID 15286281
- STAT3 interacts with EP300 (physical association). coimmunoprecipitation, epithelial cell, pancreatic ductal carcinoma cell, PMID 15735682; affinity chromatography technology, PMID 15653507; affinity chromatography technology, PMID 11923478; affinity chromatography technology, PMID 10205054; affinity chromatography technology, PMID 22116549; affinity chromatography technology, PMID 15735682
- Stat3 interacts with EP300 (physical association). anti tag coimmunoprecipitation, embryonic kidney cell line, PMID 10464260; affinity chromatography technology, PMID 10464260
- TCL1A interacts with EP300 (physical association). coimmunoprecipitation, lymphocyte, Burkitt lymphoma cell line, PMID 19064921; affinity chromatography technology, PMID 19064921; anti bait coimmunoprecipitation, PMID 19064921
- TNF interacts with EP300 (transcriptional regulation; TNF dna). chromatin immunoprecipitation assay, macrophage, PMID 24012417
- TP53 physically interacts with EP300 (physical interaction). pull down, PMID 11907332; coimmunoprecipitation, fibroblast, fibroblast cell line, PMID 10706102; coimmunoprecipitation, epithelial cell, melanoma cell line, PMID 15509808; coimmunoprecipitation, PMID 9194565; molecular sieving, PMID 11070080; enzymatic study, PMID 16024799; enzymatic study, PMID 19805293; pull down, PMID 15186775; enzymatic study, PMID 17452980; enzymatic study, PMID 18485870; unspecified method, PMID 15337767; pull down, PMID 9809062; pull down, PMID 11782467; enzymatic study, PMID 11782467; nuclear magnetic resonance, PMID 19217391; x ray scattering, PMID 18391200; anti tag coimmunoprecipitation, PMID 19234109; enzymatic study, PMID 12690203; enzymatic study, PMID 12162806; pull down, PMID 19218448; enzymatic study, PMID 17189186; enzymatic study, PMID 15509808; enzymatic study, PMID 16543236; pull down, PMID 19217391; atomic force microscopy, PMID 23010591; anti bait coimmunoprecipitation, PMID 19339993; enzymatic study, PMID 11070080; enzymatic study, PMID 11804596; enzymatic study, PMID 24821727; enzymatic study, PMID 23329847; affinity chromatography technology, PMID 15186775; unspecified method, PMID 15933712; coimmunoprecipitation, PMID 15558054; nuclear magnetic resonance, PMID 17438265